Circulating Exosome Cargoes Contain Functionally Diverse Cancer Biomarkers: From Biogenesis and Function to Purification and Potential Translational Utility
Circulating Exosome Cargoes Contain Functionally Diverse Cancer Biomarkers: From Biogenesis and Function to Purification and Potential Translational Utility. Megan I. Mitchell, et al. Cancers (Basel). 2022 Jul;14(14):3350. PMC9318395, F5

Syndecan–syntenin–ALIX couples to ESCRT-dependent MVB formation in healthy versus cancer cells. Syntenin-1 interacts directly with syndecans and ALIX, the interaction of ALIX with Snf7 of the ESCRT-III complex forms the syndecan–syntenin–ALIX pathway which is directly linked to exosome biogenesis. In cancer, several proteins in this pathway are altered, leading to enhanced exosome production. Alterations leading to the upregulation of either the syndecans, ALIX, and/or CD90 all result in enhanced exosome production, whereas any alterations leading to the downregulation of the ESCRT-III protein Vsp4 A/B and/or CD63 results in the increased production of exosomes seen in cancer cells.
